SCO4034 regulon
Streptomyces coelicolor A3(2), Abasy Atlas

Activated targets (2):
- SCO4002, secreted protein: weak evidence
- SCO4034, RNA polymerase sigma factor: weak evidence
